ULK4P3 (Homo sapiens): relations recorded in Comparative Toxicogenomics Database

ULK4P3 is affected by aflatoxin B1 [PMID 27153756]; doxorubicin [PMID 29803840]; valproic acid [PMID 29154799].